Pathway figure: Intersectional analysis of chronic mild stress-induced lncRNA-mRNA interaction networks in rat hippocampus reveals potential anti-depression/anxiety drug targets
Paper: Intersectional analysis of chronic mild stress-induced lncRNA-mRNA interaction networks in rat hippocampus reveals potential anti-depression/anxiety drug targets. Wei Liao, et al. Neurobiol Stress. 2021 Nov;15:100347. PMC8170419, F3
Candidate Homo sapiens genes, from OCR of the figure and alias matching: AN, MEA1, SI, SHE, OMP, CHAT

Caption: Gene correlation and Kyoto Encyclopedia of Genes and Genomes (KEGG) pathway enrichment analyses. Correlation of differentially expressed long noncoding RNAs (lncRNAs) and messenger RNAs (mRNAs) in the depression-susceptible (Dep-Sus, A), anxiety-susceptible (Anx-Sus, B) and insusceptible (Insus, C) groups was analyzed using the weighted correlation network analysis (WGCNA) and ceRNA theory-based methods. Then, KEGG pathway enrichment analysis of differentially expressed mRNAs correlated with differentially expressed lncRNAs was performed. The top enriched terms from the depression-susceptible (D), anxiety-susceptible (E) and insusceptible (F) groups were identified, and titles in red indicate significantly enriched KEGG pathways. The p-value negative log (base 10) is on the x-axis. (G) Venn diagram showing the common and unique significantly-enriched KEGG pathways in the three groups. (For interpretation of the references to color in this figure legend, the reader is referred to the Web version of this article.)
